NOX2 As a Target for Drug Development: Indications, Possible Complications, and Progress
NOX2 As a Target for Drug Development: Indications, Possible Complications, and Progress. Becky A. Diebold, et al. Antioxid Redox Signal. 2015 Aug 10;23(5):375-405. PMC4545678, FIG. 1.

Schematic diagram of NOX2 and NOX2 regulatory subunits, along with sites of inhibitor action. NOX2 and p22phox are shown in the membrane, along with NOX2 regulating cytosolic subunits. PRD refers to the proline-rich domain of p22phox. Shown also is the pathway of electron flow from FAD through the two heme groups (represented by red squares). FAD, flavin adenine dinucleotide; NADPH, nicotinamide adenine dinucleotide phosphate, reduced form; NOX, NADPH oxidase. To see this illustration in color, the reader is referred to the web version of this article at www.liebertpub.com/ars

Candidate Homo sapiens genes, from OCR of the figure and alias matching: RHOG, RAC3, RAC1, PAQR6, DSP, RAC2
